Organism: Homo sapiens
EC: 2.4.2.-
General function: Involved in NAD+ ADP-ribosyltransferase activity
Domains: PARP (PF00644)

Reactions:
NAD+(ADP-D-ribosyl)(n)-acceptor = Niacinamide + (ADP-D-ribosyl)(n + 1)-acceptor (experimental data)

Associated metabolites:
NAD; Niacinamide

Gene Ontology:
Cellular component: intracellular
Function: catalytic activity; nad+ adp-ribosyltransferase activity; transferase activity, transferring pentosyl groups; transferase activity, transferring glycosyl groups; transferase activity
Molecular function: NAD+ ADP-ribosyltransferase activity

References:
PMID 14702039, PMID 15489334, PMID 17525332, PMID 17974005, PMID 16959974

Protein: Poly [ADP-ribose] polymerase 8 (gene PARP8, UniProt Q8N3A8, HMDBP08874, locus 5q11.1); also called PARP-8, ADP-ribosyltransferase diphtheria toxin-like 16, ARTD16